Ascorbate and aldarate metabolism
Source: KEGG, through Pathway Commons. Organism: Homo sapiens.
Linked maps: Amino sugar and nucleotide sugar metabolism; Citrate cycle (TCA cycle); Pentose and glucuronate interconversions; Starch and sucrose metabolism
These relations were computed from reaction records, so a cited paper may support only one of the underlying steps.

Relations between its molecules:
- UGDH catalyses a step that precedes the step catalysed by UGT1A10, UGT1A6, UGT1A9, UGT2B15 [PMID 11714888, 15044486, 16696573, 21666065, 23462933]; UGT1A1 [PMID 1339448, 2229315, 2627761, 3090812, 3988241, 7263841 and 18 more]; UGT1A3 [PMID 11950779, 15044486, 18294823, 19794410, 22555810, 23580084 and 3 more]; UGT1A4 [PMID 1898728, 12433823, 14570768]; UGT1A5, UGT1A7, UGT2A1, UGT2A2, UGT2A3, UGT2B10, UGT2B28, UGT2B4; UGT1A8 [PMID 17875670]; UGT2B11 [PMID 1352209, 2249376, 8301571, 12433823, 14570768, 14680362]; UGT2B17, UGT2B7 [PMID 15044486, 25800201, 31701669].
- Each of UDP-D-glucose, UDPglucose is consumed under control of UGDH.
- D-glucaric acid is consumed under control of ALDH3A2.
- UDP-alpha-D-glucuronic acid is consumed under control of UGT1A1, UGT1A10, UGT1A3, UGT1A4, UGT1A5, UGT1A6, UGT1A7, UGT1A8, UGT1A9, UGT2A1, UGT2A2, UGT2A3, UGT2B10, UGT2B11, UGT2B15, UGT2B17, UGT2B28, UGT2B4, UGT2B7.
- myo-inositol is consumed under control of MIOX [PMID 15504367, 18364358].
- D-glucurono-6,3-lactone is consumed under control of ALDH3A2 [PMID 3779687].
- Each of UDP-D-glucose, UDPglucose is used to produce UDP-alpha-D-glucuronic acid.
- D-glucaric acid is used to produce D-glucurono-6,3-lactone.
- UDP-alpha-D-glucuronic acid is used to produce D-Glucuronic acid, UDP.
- myo-inositol is used to produce D-Glucuronic acid.
- D-glucurono-6,3-lactone is used to produce D-glucaric acid.
- ALDH3A2 controls production of D-glucaric acid, D-glucurono-6,3-lactone.
- MIOX controls production of D-Glucuronic acid.
- UGDH controls production of UDP-alpha-D-glucuronic acid.
- UGT1A1 controls production of D-Glucuronic acid; UDP [PMID 1339448, 3082969, 4639028, 6654901, 6796486, 8027054 and 2 more].
- UGT1A10 controls production of D-Glucuronic acid; UDP [PMID 18052085, 19545173, 27556486].
- Each of UGT1A3, UGT1A9 controls production of D-Glucuronic acid; UDP [PMID 8687483, 12433823, 14570768, 15135306, 16258079].
- UGT1A4 controls production of D-Glucuronic acid; UDP [PMID 1339448, 3082969, 4639028, 6654901, 6796486, 8027054 and 5 more].
- Each of UGT1A5, UGT1A7, UGT1A8, UGT2A1, UGT2A2, UGT2A3, UGT2B10, UGT2B11, UGT2B15, UGT2B17, UGT2B28, UGT2B4, UGT2B7 controls production of D-Glucuronic acid; UDP [PMID 8687483, 16258079].
- UGT1A6 controls production of D-Glucuronic acid; UDP [PMID 3705620, 8687483, 16258079, 17482904].

Genes (22): ALDH3A2, MIOX, UGDH, UGT1A1, UGT1A10, UGT1A3, UGT1A4, UGT1A5, UGT1A6, UGT1A7, UGT1A8, UGT1A9, UGT2A1, UGT2A2, UGT2A3, UGT2B10, UGT2B11, UGT2B15, UGT2B17, UGT2B28, UGT2B4, UGT2B7
Small molecules (8): D-Glucuronic acid; D-glucaric acid; D-glucurono-6,3-lactone; UDP; UDP-D-glucose; UDP-alpha-D-glucuronic acid; UDPglucose; myo-inositol